Relations of Homo sapiens LAPTM4BP2 in Comparative Toxicogenomics Database, through Pathway Commons

LAPTM4BP2 is affected by sodium arsenite [PMID 34032870].